Ligand: AMG319
Type: synthetic organic

Targets:
phosphatidylinositol-4,5-bisphosphate 3-kinase catalytic subunit alpha [PIK3CA] (inhibitor, inhibition; pIC50 4.5; human; PMID 25469863)
phosphatidylinositol-4,5-bisphosphate 3-kinase catalytic subunit beta [PIK3CB] (inhibitor, inhibition; pIC50 5.6; human; PMID 25469863)
phosphatidylinositol-4,5-bisphosphate 3-kinase catalytic subunit delta [PIK3CD] (inhibitor, inhibition, selective; pIC50 7.7; human; PMID 25469863)
phosphatidylinositol-4,5-bisphosphate 3-kinase catalytic subunit gamma [PIK3CG] (inhibitor, inhibition; pIC50 6.1; human; PMID 25469863)